frangulin B
Homo sapiens, Comparative Toxicogenomics Database, MeSH C007781

Frangulin B results in decreased activity of protein:
- AKR1B10, AKR1C3, CBR1 (PMID 35065925)

Interactions in context:
- [frangulin A co-treated with frangulin B] results in decreased activity of CYP1A2 protein (PMID 33438235)
